Organism: Escherichia coli K-12 MG1655
Source: RegulonDB 14.5
Location: 669296-674783, reverse strand
Promoter sequences: the transcription start is the capital letter

Genes in order:
1. leuS (b0642): leucine—tRNA ligase
2. lptE (b0641): lipopolysaccharide assembly protein LptE
3. holA (b0640): DNA polymerase III subunit δ
4. nadD (b0639): nicotinate-nucleotide adenylyltransferase
5. cobC (b0638): putative adenosylcobalamin phosphatase/α-ribazole phosphatase

Transcription units:
- leuS, lptE, holA, nadD, cobC. Weak evidence, PMID 31964733.

Operon: leuS-lptE-holA-nadD-cobC
